EC 1.1.1.287, D-arabinitol dehydrogenase (NADP+) (SABIO-RK enzyme)
Other names: D-arabinitol:NADP+ oxidoreductase; NADP+-dependent D-arabitol dehydrogenase; ARD1p; D-arabitol dehydrogenase 1
Class: Oxidoreductases > Acting on the CH-OH group of donors > With NAD(+) or NADP(+) as acceptor

Reactions measured:
- H+ + NADPH + D-Ribulose <-> NADP+ + D-Arabitol
- H+ + NADPH + D-Xylulose <-> NADP+ + D-Arabitol